MNXR171146: reaction in the MetaNetX namespace

Reaction: H(+) + acetate + (-)-tabersonine = dihydroprecondylocarpine acetate
Mass and charge balanced.
Compounds:
- H(+) (MNXM1; mnx:PROTON), H, charge 1, SMILES [H+]
- acetate (MNXM26; chebi:30089), C2H3O2, charge -1, SMILES CC(=O)[O-]
- (-)-tabersonine (MNXM728250; chebi:57893), C21H25N2O2, charge 1, SMILES CC[C@]12C=CC[NH+]3CC[C@@]4(C5=CC=CC=C5NC4=C(C(=O)OC)C1)[C@@H]32
- dihydroprecondylocarpine acetate (MNXM746843; chebi:142770), C23H29N2O4, charge 1, SMILES CCC1C=[N+]2CCC3=C(NC4=C3C=CC=C4)[C@@](COC(C)=O)(C(=O)OC)[C@H]1CC2

The same reaction in each source database:
- Rhea 58584: dihydroprecondylocarpine acetate = (-)-tabersonine + acetate + H(+)
